# 22b-Hydroxycholesterol
Organism: Homo sapiens

Receptors in cell-cell communication lists:
1. NR1H2 (Oxysterols receptor LXR-beta): listed by MetaLinksDB; metabolite activation
2. NR1H3 (Oxysterols receptor LXR-alpha): listed by MetaLinksDB; metabolite activation; metabolite binding; score 561
3. NR1H4 (Bile acid receptor): listed by MetaLinksDB; metabolite activation
4. RORC (Nuclear receptor ROR-gamma): listed by MetaLinksDB; metabolite binding; score 800